Regulon: PyrR regulon
Organism: Staphylococcus saprophyticus subsp. saprophyticus ATCC 15305
Source: RegPrecise 3
Regulator type: RNA regulatory element
Size: 9 genes in 2 operons
Method: comparative genomics reconstruction; positions are relative to the first gene's start codon
Biological process: Pyrimidine metabolism
Effector: PyrR
Regulator family: RF00515
Regulog: PyrR - Staphylococcaceae

Regulated operons:
- pyrP-pyrB-pyrC-carA-carB-pyrF-pyrE-SSP1566. Element: TAACACCTTTTAATT... at -276 (score 21.4). Genes: pyrP (SSP1573): Uracil permease; pyrB (SSP1572): Aspartate carbamoyltransferase (EC 2.1.3.2); pyrC (SSP1571): Dihydroorotase (EC 3.5.2.3); carA (SSP1570): Carbamoyl-phosphate synthase small chain (EC 6.3.5.5); carB (SSP1569): Carbamoyl-phosphate synthase large chain (EC 6.3.5.5); pyrF (SSP1568): Orotidine 5'-phosphate decarboxylase (EC 4.1.1.23); pyrE (SSP1567): Orotate phosphoribosyltransferase (EC 2.4.2.10); SSP1566: Conserved hypothetical protein.
- pyrR. Element: GTACGTCTTTAATTG... at -283 (score 36.3); GAAATCAGCTTGGAT... at -128 (score 20.4). Genes: pyrR (SSP1574): Uracil phosphoribosyltransferase (EC 2.4.2.9) / Pyrimidine operon regulatory protein PyrR.
